Reaction: (5Z,11Z,14Z,17Z)-eicosatetraenoyl-CoA + Acceptor + 2 H2O = (11Z,14Z,17Z)-eicosatrienoyl-CoA + a reduced two electron carrier + O2
Not balanced or not checked.
Compounds:
- (5Z,11Z,14Z,17Z)-eicosatetraenoyl-CoA (MNXM13596; chebi:78664), C41H62N7O17P3S, charge -4, SMILES CC/C=C\C/C=C\C/C=C\CCCC/C=C\CCCC(=O)SCCNC(=O)CCNC(=O)[C@H](O)C(C)(C)COP(=O)([O-])OP(=O)([O-])OC[C@H]1O[C@@H](N2C=NC3=C2N=CN=C3N)[C@H](O)[C@@H]1OP(=O)([O-])[O-]
- Acceptor (MNXM8975; keggC:C00028)
- H2O (WATER; mnx:WATER), H2O, charge 0, SMILES [H]O[H]
- (11Z,14Z,17Z)-eicosatrienoyl-CoA (MNXM1363913; chebi:74328), C41H64N7O17P3S, charge -4, SMILES CC/C=C\C/C=C\C/C=C\CCCCCCCCCC(=O)SCCNC(=O)CCNC(=O)[C@H](O)C(C)(C)COP(=O)([O-])OP(=O)([O-])OC[C@H]1O[C@@H](N2C=NC3=C2N=CN=C3N)[C@H](O)[C@@H]1OP(=O)([O-])[O-]
- a reduced two electron carrier (MNXM36; metacycM:Donor-H2), H4*, charge 0, SMILES [H][*]([H])([H])[H]
- O2 (MNXM735438; chebi:15379), O2, charge 0, SMILES O=O

The same reaction in each source database:
- ModelSEED: O2 + (11Z,14Z,17Z)-icosa-11,14,17-trienoyl-CoA + Donor-H2 = 2 H2O + Acceptor + (5Z,11Z,14Z,17Z)-icosa-5,11,14,17-tetraenoyl-CoA

Names: RXN-11678.c

Source identifiers: ModelSEED rxn22046
MetaNetX MNXR176132
